RHEA:80443: 2-methylbenzyl alcohol + O2 = 2-methylbenzaldehyde + H2O2

Left side:
- 2-methylbenzyl alcohol: CHEBI:27724; formula C8H10O, charge 0; SMILES Cc1ccccc1CO
- O2 [dioxygen]: CHEBI:15379; formula O2, charge 0; SMILES O=O
Right side:
- 2-methylbenzaldehyde [o-tolualdehyde]: CHEBI:27434; formula C8H8O, charge 0; SMILES Cc1ccccc1C=O
- H2O2 [hydrogen peroxide]: CHEBI:16240; formula H2O2, charge 0; SMILES OO
Reaction SMILES (left to right): CC1=C(CO)C=CC=C1.O=O>>CC1=C(C=O)C=CC=C1.[H]OO[H]
Status: approved, chemically balanced.
Gene Ontology function: GO:0047682 aryl-alcohol oxidase activity
Specific form of: an aromatic primary alcohol + O2 = an aromatic aldehyde + H2O2 (RHEA:17541)

Literature: PMID:10809692
